Tricarboxylic acid cycle in Solibacter usitatus (strain Ellin6076)

Class: Carbohydrate metabolism

Sub-pathway: succinate from succinyl-CoA (ligase route)
Step 1 of 1: Succinate--CoA ligase [ADP-forming] subunit beta, gene sucC (Acid_3378), UniProt Q021N6, EC 6.2.1.5
  succinyl-CoA + ADP + phosphate => succinate + ATP + CoA [RHEA:17661]
  succinyl-CoA + GDP + phosphate => GTP + succinate + CoA [RHEA:22120]
  Cofactors: Mg(2+)
  Function: Succinyl-CoA synthetase functions in the citric acid cycle (TCA), coupling the hydrolysis of succinyl-CoA to the synthesis of either ATP or GTP and thus represents the only step of substrate-level phosphorylation in the TCA. The beta subunit provides nucleotide specificity of the enzyme and binds the substrate succinate, while the binding sites for coenzyme A and phosphate are found in the alpha subunit.
  Evidence for the pathway: by sequence model
